Caption: Graphical illustration of selected biological processes and canonical pathways altered in the coconut oil group when compared to the rapeseed oil (UPR, sirtuin signaling pathway) and beef tallow groups (LXR/RXR activation, cholesterol metabolism, bile secretion). Coconut oil contains antibacterial and anti-inflammatory ingredients (lauric acids, polyphenols), and cholesterol metabolism and bile acid secretion are not reduced as a result of increased inflammation, which is observed in the beef tallow group.
Paper: 3′quant mRNA-Seq of Porcine Liver Reveals Alterations in UPR, Acute Phase Response, and Cholesterol and Bile Acid Metabolism in Response to Different Dietary Fats. Maria Oczkowicz, et al. Genes (Basel). 2020 Sep;11(9):1087. PMC7565913, F9
Pathway figure: 3′quant mRNA-Seq of Porcine Liver Reveals Alterations in UPR, Acute Phase Response, and Cholesterol and Bile Acid Metabolism in Response to Different Dietary Fats
